Ortholog: steroid 11beta-monooxygenase
KEGG ortholog K00497
Symbol: CYP11B1
EC: 1.14.15.4

## Reactions catalysed
- Progesterone + 2 Reduced ferredoxin + Oxygen + 2 H+ <=> 11beta-Hydroxyprogesterone + 2 Oxidized ferredoxin + H2O (R02218)
- 2 Reduced adrenal ferredoxin + Androstenedione + Oxygen + 2 H+ <=> 11beta-Hydroxyandrost-4-ene-3,17-dione + 2 Oxidized adrenal ferredoxin + H2O (R02725)
- 11-Deoxycortisol + 2 Reduced ferredoxin + Oxygen + 2 H+ <=> Cortisol + 2 Oxidized ferredoxin + H2O (R02843)
- 17alpha-Hydroxyprogesterone + 2 Reduced ferredoxin + Oxygen + 2 H+ <=> 21-Deoxycortisol + 2 Oxidized ferredoxin + H2O (R03329)
- 11-Deoxycorticosterone + 2 Reduced ferredoxin + Oxygen + 2 H+ <=> Corticosterone + 2 Oxidized ferredoxin + H2O (R03851)
- 17alpha,21-Dihydroxypregnenolone + 2 Reduced ferredoxin + Oxygen + 2 H+ <=> 11beta,17alpha,21-Trihydroxypregnenolone + 2 Oxidized ferredoxin + H2O (R04850)
- 11-Deoxycorticosterone + 3 Reduced adrenal ferredoxin + 3 Oxygen <=> Aldosterone + 3 Oxidized adrenal ferredoxin + 4 H2O (R08949)

## Pathways
- Steroid hormone biosynthesis (map00140)
- Metabolic pathways (map01100)
- map04900 (map04900)
- Cortisol synthesis and secretion (map04927)
- Cushing syndrome (map04934)

## Modules
- C21-Steroid hormone biosynthesis, progesterone => corticosterone/aldosterone (M00108)
- C21-Steroid hormone biosynthesis, progesterone => cortisol/cortisone (M00109)

## Diseases
- Congenital adrenal hyperplasia (H00216)
- Glucocorticoid-remediable aldosteronism (GRA) (H00602)
- Primary aldosteronism (H01603)
- High blood pressure (H01633)

## Functional classification
- KEGG Orthology (KO) > Brite Hierarchies > Protein families: metabolism > Cytochrome P450
- Enzymes > 1. Oxidoreductases > 1.14  Acting on paired donors, with incorporation or reduction of molecular oxygen > 1.14.15  With reduced iron-sulfur protein as one donor, and incorporation of one atom of oxygen into the other donor > 1.14.15.4  steroid 11beta-monooxygenase
- Cytochrome P450 > Cytochrome P450, animal type > CYP11 family

## Genes in model organisms
- Homo sapiens (human): CYP11B1
- Mus musculus (house mouse): Cyp11b1, Cyp11b2
- Rattus norvegicus (rat): Cyp11b2l1, Cyp11b2, Cyp11b3, Cyp11b1
- Danio rerio (zebrafish): cyp11c1

## Cross-references
- GO: 0004507

## References
- Mornet E et al. Characterization of two genes encoding human steroid 11 beta-hydroxylase (P-450(11) beta). J Biol Chem 264:20961-7 (1989) PMID:2592361
- Yanagibashi K et al. The synthesis of aldosterone by the adrenal cortex. Two zones (fasciculata and glomerulosa) possess one enzyme for 11 beta-, 18-hydroxylation, and aldehyde synthesis. J Biol Chem 261:3556-62 (1986) PMID:3485096
